Organism: Mus musculus
Source: miRTarBase
Content: experimentally tested microRNA to target interactions; genes are those of the organism named

Weak evidence from HITS-CLIP聽, PMID 24038734 (2):
Igfbp4, Ptpn3

microRNA: hsa-miR-6865-5p
